Relations of Homo sapiens TM9SF2 in Comparative Toxicogenomics Database, through Pathway Commons
Gene-to-gene relations here were derived automatically, often by joining two papers through a shared chemical. They need not mean that one gene acts on the other.

TM9SF2 has its expression controlled by FGF2 [PMID 37664457].
TM9SF2 is affected by N(alpha)-methyl-L-tryptophan [PMID 31054353]; aristolochic acid A [PMID 33212167]; bilirubin IXalpha [PMID 20196124]; bisphenol A [PMID 32145629, 34186270]; cannabidiol [PMID 34122009]; clozapine [PMID 34122009]; copper(II) sulfate [PMID 19549813]; cyclosporin A [PMID 20106945]; doxorubicin [PMID 29803840]; haloperidol [PMID 34122009]; ivermectin [PMID 32959892]; paracetamol [PMID 21420995, 29067470]; phenobarbital [PMID 19159669, 23091169]; ribonucleotide; rotenone [PMID 33512557]; temozolomide [PMID 31758290]; tert-butyl hydroperoxide [PMID 15336504]; thapsigargin [PMID 22378314]; valproic acid [PMID 23179753].